Tween 20 (cpd13391) in ModelSEED biochemistry

formula C26H50O10, charge 0, mass 522.0; SMILES CCCCCCCCCCCC(=O)OCCOCC(OCCO)C1OCC(OCCO)C1OCCO; InChIKey HMFKFHLTUCJZJO-UHFFFAOYSA-N

Synonyms: POE (20) sorbitan monolaurate; POE (6) sorbitol monolaurate; monododecanoate; polyoxyethylene (20) sorbitan monolaurate; polyoxyethylene sorbitan monolaurate; polysorbate 20; sorbitan; tween (R) 20

KEGG C11624; MetaCyc CPD-3566

Formed in:
- H+ [outside] + Tween 20 [outside] <=> H+ [inside] + Tween 20 [inside] (rxn12595)